SC 560
organism not stated, Comparative Toxicogenomics Database, MeSH C115461

SC 560 results in decreased activity of protein:
- PTGS1 (PMID 11250881)
